Pullulanase A (gene SPUA, UniProt A0A0H2UNG0, HMDBP12358); also called Alpha-dextrin endo-1,6-alpha-glucosidase, Pullulan 6-glucanohydrolase

Organism: Streptococcus pneumoniae TIGR4
EC: 3.2.1.41
Specific function: Virulence factor (By similarity). Involved in the degradation of glycogen of the mammalian host cells (PubMed:21565699). Hydrolyzes the alpha-1,6-branchpoints of glycogen (PubMed:20497336, PubMed:21565699). Hydrolyzes pullulan. Does not hydrolyze dextran (PubMed:20497336). Binds to mouse lung alveolar type II cells that are rich in glycogen stores. Is an alpha-glucan-specific carbohydrate-binding protein, which binds to amylose (pure alpha-(1,4)-linked glucose), amylopectin (alpha-(1,4)-linked glucose with alpha-(1,6) branch points), pullulan (linear polymer of mixed alpha-(1,4)- and alpha-(1,6)-linked glucose) and glycogen (similar to amylopectin with more frequent alpha-(1,6) branch points) in vitro. Does not bind to dextran (a linear polymer of alpha-(1,6)-linked glucose) (PubMed:17187076).
Domains: Alpha-amylase (PF00128), Isoamylase_N (PF02922), Gram_pos_anchor (PF00746), YSIRK_signal (PF04650), PUD (PF03714), SpuA_C (PF18033)

Associated metabolites
Dextran

Gene Ontology
Biological process: alpha-glucan biosynthetic process; pathogenesis
Cellular component: cell wall; cell surface; extracellular region
Molecular function: pullulanase activity; pullulan binding; limit dextrinase activity; glycogen binding; amylopectin binding; calcium ion binding; polysaccharide binding

References
PMID 11463916, PMID 20497336, PMID 17187076, PMID 21565699